Organism: Pseudomonas aeruginosa PAO1
Source: PAMDB

## Proteins
xanthine phosphoribosyltransferase (PA5298)

## Metabolites
phosphate; diphosphate; Xanthine; α-D-ribose-1-phosphate; Xanthosine; XMP; 5-phospho-α-D-ribose 1-diphosphate

Pathway: xanthine and xanthosine salvage (SALVPURINE2-PWY)